pericentric heterochromatin formation (GO:0031508)
Organism: Schizosaccharomyces pombe
Type: Gene Ontology causal activity model
Gene products: ago1, arb1, arb2, chp1, chp2, cid12, clr1, clr2, clr3, clr4, cul4, dcr1, dsh1, ers1, hrr1, lsd1, lsd2, mit1, pob3, rad25, raf1, raf2, rbx1, rdp1, rik1, rss1, sir2, spt16, stc1, swi6, tas3

Activities:
1. ribonuclease inhibitor activity, enabled by arb1 [direct assay: PMID 17310250]
   occurs in: nucleus [PMID 16823372, PMID 17310250]
   part of: siRNA-mediated pericentric heterochromatin formation [PMID 17310250]
   is causally upstream of, negative effect (-) step 13 (ago1 RNA endonuclease activity producing 5'-phosphomonoesters, hydrolytic mechanism) [direct assay: PMID 17310250]

2. activity of arb2
   occurs in: nucleus [PMID 17310250]
   part of: siRNA-mediated pericentric heterochromatin formation [PMID 17310250]
   is causally upstream of, negative effect (-) step 13 (ago1 RNA endonuclease activity producing 5'-phosphomonoesters, hydrolytic mechanism)

3. activity of cid12
   occurs in: pericentric heterochromatin [PMID 15607976]
   part of: siRNA-mediated pericentric heterochromatin formation [PMID 15607976]
   is constitutively upstream of step 14 (rdp1 RNA-directed RNA polymerase activity) [mutant phenotype: PMID 15607976]

4. histone H3K9me/H3K9me2 demethylase activity, enabled by lsd1 [direct assay: PMID 17434129, PMID 17440621]
   occurs in: pericentric heterochromatin [PMID 17371846]
   part of: pericentric heterochromatin formation [PMID 32295063]
   is constitutively upstream of step 6 (sir2 histone H3K9 deacetylase activity, hydrolytic mechanism) [genetic interaction: PMID 32295063]

5. histone H3K9me/H3K9me2 demethylase activity, enabled by lsd2 [direct assay: PMID 17440621]
   occurs in: pericentric heterochromatin [PMID 17371846]
   part of: pericentric heterochromatin formation [PMID 32295063]
   is constitutively upstream of step 6 (sir2 histone H3K9 deacetylase activity, hydrolytic mechanism) [genetic interaction: PMID 32295063]

6. histone H3K9 deacetylase activity, hydrolytic mechanism, enabled by sir2 [experimental: PMID 16079916]
   occurs in: pericentric heterochromatin [PMID 16079916, PMID 17446861]
   part of: pericentric heterochromatin formation [PMID 32295063]
   is causally upstream of, positive effect (+) step 20 (CLRC complex histone H3K9 methyltransferase activity) [experimental: PMID 16079916]

7. activity of rss1
   occurs in: pericentric heterochromatin
   part of: pericentric heterochromatin formation [PMID 38048463]
   is causally upstream of, positive effect (+) step 8 (rad25 activity) [physical interaction: PMID 38048463]

8. activity of rad25
   occurs in: pericentric heterochromatin
   part of: pericentric heterochromatin formation [PMID 38048463]
   is causally upstream of, positive effect (+) step 13 (ago1 RNA endonuclease activity producing 5'-phosphomonoesters, hydrolytic mechanism) [physical interaction: PMID 17043360]

9. chromatin-protein adaptor activity, enabled by swi6 [direct assay: PMID 22474355]
   occurs in: pericentric heterochromatin [PMID 10766735, PMID 11553715, PMID 15372076, PMID 20299449, PMID 20929775]
   part of: siRNA-mediated pericentric heterochromatin formation [PMID 12193640]
   directly positively regulates (+) step 10 (ers1 chromatin-protein adaptor activity) [direct assay: PMID 22474355]

10. chromatin-protein adaptor activity, enabled by ers1 [experimental: PMID 22474355]
   occurs in: pericentric heterochromatin [PMID 22474355]
   part of: siRNA-mediated pericentric heterochromatin formation [PMID 18658154]
   directly positively regulates (+) step 11 (hrr1 RNA helicase activity) [experimental: PMID 22474355]

11. RNA helicase activity, enabled by hrr1 [author statement supported by traceable reference: PMID 15607976]
   occurs in: pericentric heterochromatin [PMID 15607976]
   part of: siRNA-mediated pericentric heterochromatin formation [PMID 15607976]
   is causally upstream of, positive effect (+) step 14 (rdp1 RNA-directed RNA polymerase activity) [author statement supported by traceable reference: PMID 15607976]

12. H2A-H2B histone complex chaperone activity, enabled by FACT complex (made of pob3, spt16) [direct assay: PMID 31837996]
   occurs in: pericentric heterochromatin
   part of: pericentric heterochromatin formation
   indirectly positively regulates (+) step 20 (CLRC complex histone H3K9 methyltransferase activity) [direct assay, experimental: PMID 31837996, PMID 34731638]

13. RNA endonuclease activity producing 5'-phosphomonoesters, hydrolytic mechanism, enabled by ago1 [direct assay: PMID 24095277]
   occurs in: pericentric heterochromatin [PMID 15475954]
   part of: siRNA-mediated pericentric heterochromatin formation [PMID 12193640, PMID 14704433, PMID 15615848, PMID 22895252]
   directly positively regulates (+) step 19 (stc1 protein-macromolecule adaptor activity) [direct assay: PMID 24095277]
   is causally upstream of, positive effect (+) step 17 (tas3 protein-macromolecule adaptor activity) [direct assay: PMID 24095277]; step 14 (rdp1 RNA-directed RNA polymerase activity) [direct assay: PMID 24095277]

14. RNA-directed RNA polymerase activity, enabled by rdp1 [direct assay, experimental, mutant phenotype: PMID 15607976, PMID 15615848, PMID 20062003]
   occurs in: pericentric heterochromatin [PMID 15615848]
   part of: siRNA-mediated pericentric heterochromatin formation [PMID 15607976]
   is causally upstream of, positive effect (+) step 15 (dsh1 activity) [physical interaction: PMID 22895252]
   provides input for step 16 (dcr1 ribonuclease III activity) [direct assay, experimental, mutant phenotype: PMID 15607976, PMID 15615848, PMID 20062003]

15. activity of dsh1
   occurs in: pericentric heterochromatin [PMID 22895252]
   part of: siRNA-mediated pericentric heterochromatin formation [PMID 22895252]
   is causally upstream of, positive effect (+) step 16 (dcr1 ribonuclease III activity) [physical interaction: PMID 22895252]

16. ribonuclease III activity, enabled by dcr1 [direct assay: PMID 12482946]
   occurs in: pericentric heterochromatin [PMID 21151114]
   part of: siRNA-mediated pericentric heterochromatin formation [PMID 12193640, PMID 15615848, PMID 22895252]
   provides input for step 13 (ago1 RNA endonuclease activity producing 5'-phosphomonoesters, hydrolytic mechanism) [direct assay: PMID 12482946]

17. protein-macromolecule adaptor activity, enabled by tas3 [physical interaction: PMID 17531816]
   occurs in: pericentric heterochromatin [PMID 15475954, PMID 15743828]
   part of: siRNA-mediated pericentric heterochromatin formation [PMID 14704433, PMID 15615848]
   directly positively regulates (+) step 18 (chp1 protein binding) [physical interaction: PMID 17531816]

18. protein binding, enabled by chp1 [physical interaction: PMID 18345014, PMID 22474355]
   occurs in: pericentric heterochromatin [GO_REF:0000033, PMID 10766735, PMID 15372076, PMID 15475954, PMID 15743828, PMID 20299449]
   part of: siRNA-mediated pericentric heterochromatin formation [PMID 14704433, PMID 15615848, PMID 22727667]
   indirectly positively regulates (+) step 20 (CLRC complex histone H3K9 methyltransferase activity) [physical interaction: PMID 18345014, PMID 22474355]

19. protein-macromolecule adaptor activity, enabled by stc1 [physical interaction: PMID 20211136]
   occurs in: pericentric heterochromatin [PMID 20211136]
   part of: siRNA-mediated pericentric heterochromatin formation [PMID 20211136]
   directly positively regulates (+) step 20 (CLRC complex histone H3K9 methyltransferase activity) [physical interaction: PMID 20211136]

20. histone H3K9 methyltransferase activity, enabled by CLRC complex (made of clr4, cul4, raf1, raf2, rbx1, rik1)
   occurs in: pericentric heterochromatin
   part of: pericentric heterochromatin formation
   provides input for step 23 (swi6 histone H3K9me2/3 reader activity); step 22 (chp2 histone H3K9me2/3 reader activity); step 21 (chp1 histone H3K9me2/3 reader activity)

21. histone H3K9me2/3 reader activity, enabled by chp1 [experimental: PMID 19362535]
   occurs in: pericentric heterochromatin [PMID 10766735, PMID 15372076, PMID 15743828, PMID 20299449]
   part of: pericentric heterochromatin formation [PMID 10766735, PMID 15372076, PMID 15743828]

22. histone H3K9me2/3 reader activity, enabled by chp2 [experimental: PMID 30110338]
   occurs in: pericentric heterochromatin [PMID 15372076, PMID 20299449]
   part of: pericentric heterochromatin formation [PMID 10835380]
   directly positively regulates (+) step 24 (SHREC complex histone H3K14 deacetylase activity, hydrolytic mechanism) [experimental: PMID 30110338]

23. histone H3K9me2/3 reader activity, enabled by swi6 [direct assay: PMID 11242054, PMID 22683269]
   occurs in: pericentric heterochromatin [PMID 10766735, PMID 11553715, PMID 15372076, PMID 20299449, PMID 20929775]
   part of: pericentric heterochromatin formation [PMID 19136623, PMID 19443688]
   directly positively regulates (+) step 24 (SHREC complex histone H3K14 deacetylase activity, hydrolytic mechanism) [direct assay: PMID 11242054, PMID 22683269]

24. histone H3K14 deacetylase activity, hydrolytic mechanism, enabled by SHREC complex (made of clr1, clr2, clr3, mit1)
   occurs in: pericentric heterochromatin
   part of: pericentric heterochromatin formation